Kcna2 (MGI:MGI:96659)
Organism: Mus musculus
Type: Gene Ontology causal activity model

Annotated activities:
- Kcna2 acts causally upstream of or within optic nerve structural organization (occurs in optic nerve) [PMID 15102918]
- Kcna2 has protein binding; input Cntn2; occurs in neuron [PMID 20962216]
Other statements:
- Kcna2 (located in juxtaparanode region of axon (part of CNS neuron (sensu Vertebrata); part of hippocampus)) [PMID 18760366]
- Kcna2 (located in juxtaparanode region of axon (part of CNS neuron (sensu Vertebrata); part of main olfactory bulb)) [PMID 18760366]
- Kcna2 (located in juxtaparanode region of axon (part of cerebellum; part of CNS neuron (sensu Vertebrata))) [PMID 18760366]
- Kcna2 (located in juxtaparanode region of axon (part of retrohippocampal cortex; part of CNS neuron (sensu Vertebrata))) [PMID 18760366]
- Kcna2 (located in juxtaparanode region of axon (part of sciatic nerve)) [PMID 15102918]